Organism: Halalkalibacterium halodurans (strain ATCC BAA-125 / DSM 18197 / FERM 7344 / JCM 9153 / C-125) (Bacillus halodurans)

Member: Bifunctional protein GlmU, gene glmU (BH0065), UniProt Q9KGJ6, EC 2.7.7.23, 2.3.1.157
  alpha-D-glucosamine 1-phosphate + acetyl-CoA = N-acetyl-alpha-D-glucosamine 1-phosphate + CoA + H(+) [RHEA:13725]
  N-acetyl-alpha-D-glucosamine 1-phosphate + UTP + H(+) = UDP-N-acetyl-alpha-D-glucosamine + diphosphate [RHEA:13509]
  Cofactors: Mg(2+)
  Location: Cytoplasm
  Evidence for the pathway: by sequence model

Pathway: LPS lipid A biosynthesis (bacterial outer membrane biogenesis) in Halalkalibacterium halodurans (strain ATCC BAA-125 / DSM 18197 / FERM 7344 / JCM 9153 / C-125) (Bacillus halodurans).
